CellML model, repository biosimulations/biosimulations-physiome: Complex intracellular calcium oscillations. A theoretical exploration of possible mechanisms

Publication: PMID 17029867

This CellML model runs in both OpenCell and COR to reproduce the published output (figure 12). The units have been checked and they are consistent.
ABSTRACT: Intracellular Ca2+ oscillations are commonly observed in a large number of cell types in response to stimulation by an extracellular agonist. In most cell types the mechanism of regular spiking is well understood and models based on Ca2+-induced Ca2+ release (CICR) can account for many experimental observations. However, cells do not always exhibit simple Ca2+ oscillations. In response to given agonists, some cells show more complex behaviour in the form of bursting, i.e. trains of Ca2+ spikes separated by silent phases. Here we develop several theoretical models, based on physiologically plausible assumptions, that could account for complex intracellular Ca2+ oscillations. The models are all based on one- or two-pool models based on CICR. We extend these models by (i) considering the inhibition of the Ca2+-release channel on a unique intracellular store at high cytosolic Ca2+ concentrations, (ii) taking into account the Ca2+-activated degradation of inositol 1,4,5-trisphosphate (IP3), or (iii) considering explicitly the evolution of the Ca2+ concentration in two different pools, one sensitive and the other one insensitive to IP3. Besides simple periodic oscillations, these three models can all account for more complex oscillatory behaviour in the form of bursting. Moreover, the model that takes the kinetics of IP3 into account shows chaotic behaviour.
Complex intracellular calcium oscillations. A theoretical exploration of possible mechanisms, Jose A.M. Borghans, Genevieve Dupont, Albert Goldbeter, 1997, Biophysical Chemistry, 66, 25-41. PubMed ID: 17029867

Component Ca
  values: Z = 0 uM, Y = 0 uM, X = 0.5 uM, K_f = 0.5 per min, K = 1 per min
  d(Z)/dtime = V_in + -V_2i + V_3i + K_f * Y + -V_2s + V_3s + K_f * X + -K * Z
  d(Y)/dtime = V_2i + -V_3i + -K_f * Y
  d(X)/dtime = V_2s + -V_3s + -K_f * X
Component Ca_flux
  values: beta = 1
Component V_in
  values: v_0 = 0.015 uM per min, v_1 = 0.012 uM per min
  V_in = v_0 + v_1 * beta
Component V_2i
  values: V_M2i = 3.1 uM per min, K_2i = 0.005 uM
  V_2i = V_M2i * Z^2 / (K_2i^2 + Z^2)
Component V_3i
  values: V_M3i = 25 uM per min, K_3z = 0.022 uM, K_3y = 0.065 uM
  V_3i = V_M3i * Y^2 / (K_3y^2 + Y^2) * Z^2 / (K_3z^2 + Z^2)
Component V_2s
  values: V_M2s = 1.5 uM per min, K_2s = 0.0265 uM
  V_2s = V_M2s * Z^2 / (K_2s^2 + Z^2)
Component V_3s
  values: V_M3s = 0.169 uM per min, K_3s = 0.1 uM
  V_3s = beta * V_M3s * X^2 / (K_3s^2 + X^2)